MNXR203820: reaction in the MetaNetX namespace

Reaction: an N(4)-{beta-D-GlcNAc-(1->2)-alpha-D-Man-(1->3)-[beta-D-GlcNAc-(1->2)-alpha-D-Man-(1->6)]-beta-D-Man-(1->4)-beta-D-GlcNAc-(1->4)-[alpha-L-Fuc-(1->6)]-beta-D-GlcNAc}-L-asparaginyl-[protein] + UDP-alpha-D-galactose = UDP + an N(4)-{beta-D-GlcNAc-(1->2)-alpha-D-Man-(1->3)-[beta-D-Gal-(1->4)-beta-D-GlcNAc-(1->2)-alpha-D-Man-(1->6)]-beta-D-Man-(1->4)-beta-D-GlcNAc-(1->4)-[alpha-L-Fuc-(1->6)]-beta-D-GlcNAc}-L-asparaginyl-[protein]
Not balanced or not checked.

The same reaction in each source database:
- Rhea 83963: an N(4)-{beta-D-GlcNAc-(1->2)-alpha-D-Man-(1->3)-[beta-D-GlcNAc-(1->2)-alpha-D-Man-(1->6)]-beta-D-Man-(1->4)-beta-D-GlcNAc-(1->4)-[alpha-L-Fuc-(1->6)]-beta-D-GlcNAc}-L-asparaginyl-[protein] + UDP-alpha-D-galactose = an N(4)-{beta-D-GlcNAc-(1->2)-alpha-D-Man-(1->3)-[beta-D-Gal-(1->4)-beta-D-GlcNAc-(1->2)-alpha-D-Man-(1->6)]-beta-D-Man-(1->4)-beta-D-GlcNAc-(1->4)-[alpha-L-Fuc-(1->6)]-beta-D-GlcNAc}-L-asparaginyl-[protein] + UDP + H(+)
